# Slc33a1, solute carrier family 33 (acetyl-CoA transporter), member 1 (Mus musculus)

Lipid-related gene in the LIPID MAPS Proteome Database (LMP003619). Gene ID 11416. UniProt Q99J27.

Synonyms: AI315656; AI788741; Acatn; D630022N01Rik
Alternate names: acetyl-coenzyme A transporter 1; AT-1; acetyl-CoA transporter 1; solute carrier family 33 member 1
Map Location: 3 3 E1-E3
Function: Probable acetyl-CoA transporter necessary for O- acetylation of gangliosides. {ECO:0000269 PubMed:10570973}.
Similarity: Belongs to the SLC33A transporter family. {ECO:0000305}.
Subcellular Location: Endoplasmic reticulum membrane {ECO:0000305}; Multi-pass membrane protein {ECO:0000305}.
Tissue Specificity: Expressed in all adult tissues examined including brain, heart, kidney, liver and spleen, with maximum expression in liver and kidney. {ECO:0000269 PubMed:10570973}.
KEGG pathways: Glycosphingolipid biosynthesis - ganglio series; Metabolic pathways
Reactome pathways: SLC-mediated transmembrane transport; Transport of vitamins, nucleosides, and related molecules
GO function: acetyl-CoA transporter activity (IEA)
GO component: endoplasmic reticulum (IEA); integral component of membrane (IEA)
Domains: Acetyl-coenzyme A transporter 1; AmpG-like permease/Acetyl-coenzyme A transporter 1